TRPA1 (Homo sapiens): relations recorded in PhosphoSitePlus

TRPA1 has its phosphorylation controlled by PRKACA [PMID 28076424].